# Cyclobutadipyrimidine
KEGG compound C03103
Also called: Cyclobutadipyrimidine (in DNA)

## Reactions
Cyclobutadipyrimidine <=> 2 Pyrimidine 5'-deoxynucleotide (R00034, EC 4.1.99.3)

## Comment
Generic compound in reaction hierarchy
Thymine dimer, cytosine dimer or thymine-cytosine heterodimer

## Cross-references
PubChem: 5999
ChEBI: 18326 38923
